fadA5 (Steroid 3-ketoacyl-CoA thiolase, I6XHI4), Mycobacterium tuberculosis H37Rv
============================================================

Lipid metabolism enzyme curated in SwissLipids (SLP:000001007). Curated reactions: 1.

1. 3,22-dioxo-26,27-bisnor-chol-4-en-24-oyl-CoA + CoA => 3-oxo-23,24-bisnor-4-cholenoyl-CoA + acetyl-CoA (RHEA:46313)